A microbial biotransformation rule
Ether with vicinal halogenated carbon [H0] -> Aldehyde
Aerobic Likelihood: Unlikely
EAWAG-BBD Reaction(s):
Not found
Similarities:
bt0023: dialiphatic Ether --> Alcohol + Aldehyde

Rule bt0295: Ether with vicinal halogenated carbon [H1] -> Ester.